vcla (ZFIN:ZDB-GENE-050506-61)
Organism: Danio rerio
Type: Gene Ontology causal activity model

Annotated activities:
- vcla acts causally upstream of or within heart contraction [mutant phenotype: PMID 19800866]
- vcla acts causally upstream of or within sarcomere organization [mutant phenotype: PMID 19800866]
- vcla acts causally upstream of or within membrane repolarization during cardiac muscle cell action potential [mutant phenotype: PMID 24952909]
Other statements:
- vcla (located in adherens junction) [direct assay: PMID 28767718]